Curated chemical-gene interactions, Comparative Toxicogenomics Database (part 1 of 2)
Organism: Mus musculus

The compound results in increased expression of mRNA:
- A2ml1, Aars1, Aars2, Abat, Abca1, Abca5, Abcb10, Abcc1, Abcc4, Abcc5, Abce1, Abcf2, Abcf3, Abcg1, Abcg2, Abhd11, Abhd8, Abi3, Ablim3, Abr, Abtb2, Acaa1a, Acad10, Acat3, Acnat1, Acod1, Acox2, Acp2, Acsf2, Actb, Actg1, Actl6a, Actmap, Actn4, Actr10, Actr1a, Actr1b, Actr3, Acvrl1, Ada, Adam10, Adam15, Adam17, Adam8, Adamts1, Adamts2, Adamts7, Adamtsl2, Adap1, Adcy7, Adgb, Adgra3, Adgre5, Adgrg3, Adgrl2, Adh1, Adh4, Adm, Adora1, Adpgk, Adprh, Adrb2, Adrm1, Aen, Afg2a, Afg2b, Afg3l2, Agap1, Agfg2, Agmat, Agpat2, Agtrap, Ahsa1, Ahsa2, Ahsp, Aim2, Aimp1, Aimp2, Ajuba, Akap12, Akap13, Akap17b, Akirin1, Akna, Akr1a1, Akr1b10, Akr1c6, Akr1e1, Akt1, Alad, Alas1, Albfm1, Aldh16a1, Aldh1a1, Aldh3b1, Aldh7a1, Aldoa, Aldoc, Alg12, Alg2, Alg3, Alg8, Alox12, Alox5ap, Alpk1, Als2cl, Alyref, Amd1, Amdhd2, Amfr, Ampd2, Amt, Anapc1, Anapc10, Anapc2, Anapc4, Anapc5, Angptl7, Angptl8, Ank1, Ank2, Ankrd13a, Ankrd26, Ankrd27, Ankrd40, Ankrd52, Ankrd54, Ankrd9, Anks3, Anks4b, Anp32b, Anp32e, Anxa3, Anxa6, Anxa7, Aoah, Ap1b1, Ap1g1, Ap2a1, Ap2a2, Ap2b1, Ap2m1, Ap3d1, Apaf1, Apba3, Apbb1ip, Apcs, Apex1, Api5, Aplp2 (PMID 39298647)
- Apoa1, Apoa4, Apob, Apobec1, Apobec3, Apobr, Apoc2, Apoc4, Apoe, Apol10b, Apol11b, Apol6, Apol7a, Apol7c, Apon, App, Aprt, Aqp4, Aqr, Araf, Arap1, Arcn1, Arel1, Arf1, Arf2, Arf3, Arf4, Arfgap1, Arfgap3, Arfip2, Arg2, Arglu1, Arhgap1, Arhgap10, Arhgap12, Arhgap15, Arhgap17, Arhgap19, Arhgap24, Arhgap25, Arhgap27, Arhgap35, Arhgap4, Arhgap42, Arhgdib, Arhgef1, Arhgef10, Arhgef2, Arhgef6, Arhgef7, Arid1b, Arih2, Arl1, Arl11, Arl5c, Arl6ip4, Arl6ip5, Armc1, Arpc1b, Arpc4, Arrb2, Art2b, Asah1, Asap2, Asap3, Asb13, Ascc2, Ascc3, Ascl1, Asf1b, Asgr2, Asns, Asph, Atad3a, Atf3, Atf4, Atf5, Atf6b, Atg13, Atg16l1, Atg3, Atg7, Atic, Atl3, Atp1b3, Atp2a2, Atp2a3, Atp5f1a, Atp5f1d, Atp5mc1, Atp5mc3, Atp6v0c, Atp6v1a, Atp6v1b2, Atp6v1c1, Atp6v1h, Atp8b1, Atp8b4, Atp8b5, Atp9a, Atr, Atrip, Atxn1, Aup1, Aurka, Avpi1, Avpr1a, Axin2, Azgp1, B4galt5, Baat, Bad, Bag3, Bag6, Bahd1, Banp, Basp1, Batf2, Bcap29, Bcat2, Bccip, Bckdk, Bcl2a1a, Bcl2a1b, Bcl2a1d, Bcl3, Bcl7c, Becn1, Bet1, Bhlha15, Bhlhe41, Bhmt, Birc2, Birc6, Blcap, Bltp1, Bltp2, Bltp3b, Blvrb, Bmal1, Bmi1, Bmp6, Bms1, Bnc1, Bola1, Bop1, Borcs6, Bpgm, Bptf, Brd2 (PMID 39298647)
- Brd4, Brf1, Brix1, Brms1, Btaf1, Btbd10, Btk, Btnl12, Bub3, Bud31, Bysl, Bzw1, Bzw2, C1galt1, C1qtnf2, C1ra, C1rl, C2, C2cd2l, C2cd5, C5ar1, C8a, C8b, Cacfd1, Cacybp, Cad, Calhm5, Calm1, Calm2, Calm3, Caln1, Camk1, Camp, Camta2, Cap1, Capg, Capn15, Capn5, Capns1, Caprin1, Capzb, Card9, Carm1, Carmil1, Carnmt1, Cars1, Casp1, Casp12, Casp4, Catsper2, Cbl, Cbr1, Cbs, Ccar1, Ccdc107, Vma22, Ccdc117, Ccdc120, Ccdc122, Ccdc124, Ccdc149, Ccdc25, Ccdc62, Ccdc66, Ccdc69, Ccdc80, Ccdc85c, Ccdc86, Ccdc88b, Ccdc97, Cck, Ccl19, Ccl19-ps5, Ccl21a, Ccl4, Ccl5, Ccn1, Ccn2, Ccn5, Ccnb1ip1, Ccnd2, Ccnf, Ccng1, Ccr2, Ccr5, Ccrl2, Cct2, Cct3, Cct5, Cct6a, Cct7, Cct8, Cd14, Cd160, Cd1d1, Cd200r1, Cd22, Cd226, Cd244a, Cd247, Cd24a, Cd2ap, Cd300a, Cd300lb, Cd300ld, Cd300lf, Cd33, Cd36, Cd38, Cd3g, Cd40, Cd48, Cd59a, Cd63, Cd69, Cd7, Cd80, Cd82, Cd83, Cd84, Cd93, Cdc27, Cdc34, Cdc37, Cdc42se1, Cdc42se2, Cdc6, Cdcp1, Cdh1, Cdhr5, Cdipt, Cdk10, Cdk11b, Cdk2ap2, Cdk5rap3, Cdkl1, Cdkn1a, Ceacam2, Ceacam3, Cebpa, Celf2, Celsr1, Cenpb, Cenpo, Cep170b, Cep192, Ces4a, Cfap53, Cfh, Cflar (PMID 39298647)
- Chek1, Chi3l1, Chil3, Chka, Chlsn, Chmp6, Chmp7, Chordc1, Chpf2, Chst11, Chst13, Ciao2a, Ciapin1, Cib3, Cic, Cideb, Ciita, Cimap1b, Cirbp, Cited4, Ckap5, Cks1b, Cks2, Clasp1, Clcn3, Clcn6, Cldn1, Cldn13, Cldn15, Cldn2, Cldn3, Clec12a, Clec2h, Clec4a2, Clec4b1, Clec4d, Clec4e, Clec4n, Clec5a, Clec9a, Clic1, Clic4, Clint1, Cln6, Clns1a, Clock, Clpp, Cltb, Cltc, Cmas, Cmip, Cmklr1, Cmtm7, Cmtr1, Cnn2, Cnot10, Cnot9, Cnpy3, Cntnap1, Coa3, Coa8, Cobl, Cog3, Cog7, Cog8, Col15a1, Col1a1, Col1a2, Col27a1, Col3a1, Col4a1, Col4a2, Col4a3, Col5a1, Col5a2, Col5a3, Col6a5, Colgalt1, Commd2, Commd3, Commd7, Commd9, Comtd1, Copa, Copb2, Cope, Copg1, Coprs, Cops5, Coro1a, Coro1c, Coro7, Cotl1, Cox10, Cox15, Cox18, Cox19, Cox5b, Cox6a2, Cox8a, Cpox, Cpsf1, Cpsf2, Cpsf3, Cpsf6, Cptp, Cpxm1, Cpz, Cracd, Creb3, Creb3l2, Creb5, Creg1, Creld2, Crem, Crip1, Crip2, Crtc1, Crtc3, Cryl1, Cse1l, Csf1, Csf3r, Csnk2b, Cspg5, Csrp1, Cst3, Cst7, Cstb, Cstf2, Cstf3, Ctbp2, Ctla2b, Ctnna1, Ctnnbl1, Ctps1, Ctsa, Ctsd, Ctse, Ctso, Cttnbp2nl, Ctu2, Cul2, Cux1, Cwc15, Cwc22, Cwc27, Cx3cr1, Cxcl1, Cxcl12 (PMID 39298647)
- Cxcl13, Cxcl16, Cxcl2, Cxcr4, Cxxc1, Cyb561, Cybc1, Cycs, Cyfip2, Cygb, Cyp1b1, Cyp26a1, Cyp26b1, Cyp2d9, Cyp3a59, Cyp4a10, Cyp4a32, Cyp4f16, Cyp7a1, Cyp7b1, Cyria, Cyrib, Cyth4, Cyyr1, Dab1, Dact1, Dad1, Daglb, Dapk3, Dapp1, Dbnl, Dcaf7, Dcbld2, Dchs2, Dclre1c, Dctn2, Dcun1d2, Ddah2, Ddc, Ddhd1, Ddit3, Ddit4l, Ddx1, Ddx18, Ddx19b, Ddx21, Ddx27, Ddx31, Ddx39a, Ddx39b, Ddx3y, Ddx49, Ddx54, Ddx56, Deaf1, Dennd10, Dennd1c, Dennd2b, Denr, Depdc7, Derl1, Dgat1, Dgcr8, Dgkq, Dgkz, Dhdds, Dhrs1, Dhx15, Hrh2, Dhx29, Dhx30, Dhx32, Dhx33, Dhx36, Dhx38, Dhx9, Diaph1, Dicer1, Dip2c, Dis3, Dis3l2, Dkc1, Dlgap4, Dlst, Dmac2l, Dmxl1, Dmxl2, Dna2, Dnaaf9, Dnah1, Dnaja1, Dnaja2, Dnaja4, Dnajb1, Dnajb11, Dnajb14, Dnajb2, Dnajb4, Dnajb5, Dnajb9, Dnajc11, Dnajc12, Dnajc17, Dnajc2, Dnajc21, Dnajc5, Dnlz, Dnm1l, Dnm2, Dnmt1, Dnmt3b, Dnpep, Dnttip1, Dock10, Dock11, Dock2, Dock5, Dock6, Dock7, Dock8, Dok1, Dok2, Dok3, Dot1l, Dpagt1, Dpep1, Dpf2, Dph2, Dph3, Dph6, Dpm2, Dpp3, Dpp9, Dpt, Dpy19l1, Dpy30, Drg1, Drg2, Dtl, Dtnb, Dtx4, Dtymk, Dus1l, Dusp10, Dusp5, Dusp8, Dync1h1, Dynll1, Dysf, E2f2, E2f3 (PMID 39298647)
- E2f4, E2f6, Eaf1, Ear2, Nr2f6, Ears2, Ebi3, Ebna1bp2, Ecd, Ech1, Echs1, Ecm2, Ecpas, Edc3, Edem3, Ednrb, Eef1e1, Eef1g, Eef2kmt, Eefsec, Eeig2, Efcc1, Efhd2, Efna4, Efr3a, Eftud2, Egfem1, Egfr, Egln3, Egr2, Egr3, Ehbp1l1, Ehd1, Ehd4, Ehmt1, Ehmt2, Eif1a, Eif1ad, Eif2ak3, Eif2b1, Eif2b3, Eif2b4, Eif2b5, Eif2s1, Eif2s2, Eif2s3y, Eif3a, Eif3b, Eif3c, Eif3d, Eif3g, Eif3i, Eif3j1, Eif3m, Eif4a1, Eif4a3, Eif4e, Eif4e3, Eif4ebp3, Eif4enif1, Eif4g1, Eif4g2, Eif4g3, Eif4h, Eif5a, Eif6, Eipr1, Elac2, Elf3, Elf4, Elmo1, Eln, Elp1, Elp5, Emb, Emc1, Emc3, Eme2, Eml4, Emp3, Enpp4, Ensa, Entpd5, Entpd7, Entr1, Entrep1, Eomes, Epb41, Epb41l1, Epb41l3, Epb41l5, Ephb4, Ephx1, Epm2aip1, Epn2, Eprs1, Eps15, Erc1, Erc2, Ercc3, Ercc8, Erh, Erlec1, Erlin1, Ern1, Ero1a, Ero1b, Esd, Esrp2, Esyt1, Etf1, Etfb, Ethe1, Etv6, Evc2, Evi5, Ewsr1, Exoc3, Exoc3l4, Exoc5, Exoc7, Exosc1, Exosc10, Exosc2, Exosc7, Ext1, Extl2, Ezr, F12, F13a1, Faap100, Faap20, Faf1, Fahd1, Fam107b, Fam111a, Fam114a1, Fam117a, Sir2l1, Fam131c, Fam162a, Fam168b, Fam171a1, Fam171b, Fam193b, Fam20b, Fam20c, Fam3a, Fam47e, Fam50a, Sack1f (PMID 39298647)
- Fam89b, Fam98a, Fan1, Far1, Farp1, Farsa, Farsb, Fas, Fastkd2, Fblim1, Fbln5, Fbn1, Fbxl21, Fbxl9, Fbxo22, Fbxo30, Fbxo36, Fbxo38, Fbxo4, Fbxo40, Fbxo6, Fbxw5, Fbxw8, Fbxw9, Fcf1, Fem1a, Fen1, Fes, Fetub, Fez2, Fgd3, Fgf11, Fgfr2, Fgfr4, Fgr, Fhdc1, Fhl1, Fhod1, Fibp, Ficd, Fignl1, Fip1l1, Fitm1, Fkbp1a, Fkrp, Flad1, Flna, Flot1, Flot2, Flt3, Flywch1, Flywch2, Fmnl1, Fmnl2, Fmnl3, Fnbp1l, Fndc3a, Fndc3b, Focad, Fos, Foxk2, Foxp3, Foxp4, Foxred1, Fpr2, Fpr3, Fstl1, Fth1, Ftl1, Fto, Ftsj3, Fubp1, Fuca2, Fus, Fv1, Fxn, Fxr2, Fxyd5, Fyb2, Fyn, Fzd1, G2e3, G3bp1, Gaa, Gabra3, Gadd45gip1, Gak, Galc, Gale, Galk1, Galnt10, Galnt6, Gars1, Gart, Gas2l1, Gas2l3, Gas7, Gata1, Gatad2a, Gba1, Gbf1, Gbgt1, Gca, Gclc, Gclm, Gcn1, Gcsam, Gdap2, Gdf15, Gdpd1, Gdpd3, Gemin5, Get3, Get4, Gfm1, Gfpt1, Gfra2, Gfus, Gga3, Ggact, Ggt6, Ggta1, Ghitm, Gigyf2, Gimap9, Gins2, Gjb2, Gldc, Gli3, Glipr1, Glipr2, Glrx, Gltp, Glyr1, Gmfg, Gmppa, Gmppb, Gmps, Gna11, Gnai2, Gnaq, Gnas, Gnaz, Gnb1, Gnb2, Gnl2, Gnl3, Gnl3l, Gnpat, Golga1 (PMID 39298647)
- Golt1b, Gopc, Gorasp2, Gosr2, Got2, Gp1ba, Gp1bb, Gp5, Gp9, Gpatch11, Gpatch4, Gpc1, Gpd1, Gpkow, Gpn1, Gpn2, Gpnmb, Gpr141, Gpr18, Gpr35, Gpr39, Gpr55, Gpr82, Gpr84, Gps1, Gpsm3, Gpx2, Gpx4, Gramd1c, Grem2, Grina, Gripap1, Grk2, Grk6, Grpel1, Grwd1, Gsdmd, Gse1, Gsk3b, Gspt1, Gsr, Gss, Gsta13, Gstm4, Gstp1, Gstp-ps, Gtf2f1, Gtf2i, Gtf2ird1, Gtf3c5, Gtf3c6, Gtpbp4, Guk1, Gvin1, Gvin3, Gypa, Gzmk, H13, H2-Ab1, H2aj, H2ax, H2bc8, H2-DMb2, H2-Eb1, H2-Eb2, H2-M2, H2-Oa, H2-Q4, H2-Q6, H2-Q9, H2-T23, H2-T27, Hacd4, Haghl, Hal, Hand2, Hapln1, Hapln4, Hars1, Hat1, Hba-a2, Hbb-bs, Hbb-bt, Hcar2, Hcfc1, Hdac10, Hdac6, Hdc, Hdgf, Hdgfl2, Hdhd3, Hdlbp, Heatr3, Heatr6, Heg1, Helz2, Hemgn, Herc1, Herc2, Herc3, Hes6, Hexa, Hexim1, Hfe, Hgs, Hhex, Hhip, Hif1a, Hint1, Hip1, Hip1r, Hipk2, Hira, Hk1, Hk2, Hmbs, Hmgcr, Hmgcs1, Hmox1, Hnf4a, Hnrnpa3, Hnrnpab, Hnrnpd, Hnrnpf, Hnrnph1, Hnrnpk, Hnrnpr, Hnrnpu, Homer1, Hook1, Hpgds, Hprt1, Hps6, Hpse, Hs2st1, Hsd17b10, Hsd17b2, Hsd17b7, Hsd17b8, Hsd3b2, Hsd3b3, Hsd3b5, Hsp90aa1, Hsp90ab1, Hspa13, Hspa1a, Hspa1b, Hspa4, Hspa5, Hspa8 (PMID 39298647)
- Hspa9, Hspb1, Hspb6, Hspb7, Hspbp1, Hspe1, Hspg2, Hsph1, Htatip2, Htt, Hunk, Huwe1, Hvcn1, Hycc1, Hyou1, Iars1, Iars2, Icam1, Icmt, Icos, Id3, Id4, Ide, Idh3a, Idh3g, Idua, Ier3, Ier5, Ifi203, Ifi205, Ifi47, Ifnar1, Ifrd1, Igf1, Igfbp3, Igsf11, Igsf5, Iigp1, Iigp1c, Ik, Ikbke, Ikbkg, Ikzf1, Il10rb, Il12a, Il12rb1, Il15, Il1b, Il1rl1, Il21, Il21r, Il22ra1, Il2rb, Il3ra, Il7, Immt, Impact, Impdh1, Incenp, Inha, Inhbc, Inpp5a, Inpp5b, Inpp5d, Inpp5f, Insc, Ints1, Ints2, Ints3, Ipo13, Ipo4, Ipo8, Ippk, Iqgap1, Iqsec1, Irag1, Irag2, Irak2, Irak3, Irf3, Irgq, Iscu, Isy1, Isyna1, Itfg2, Itga2b, Itga5, Itga6, Itga7, Itgax, Itgb3, Itgb7, Itih3, Itih5, Itm2b, Itm2c, Itpa, Itpk1, Itsn1, Jade2, Jagn1, Jchain, Jmjd4, Jmjd6, Josd2, Jpt1, Jpt2, Jtb, Jun, Jund, Kank1, Kank2, Kansl2, Kars1, Kat14, Kat2a, Kat7, Katnbl1, Kbtbd8, Kcmf1, Kcnab2, Kcnc3, Kcne4, Kcng2, Kcnj10, Kcnk13, Kcnk6, Kcnn4, Kcnt2, Kctd7, Kctd9, Kdelr2, Kdelr3, Kdm5d, Kdm8, Keap1, Kel, Khdc4, Kif13b, Kif21a, Kif21b, Kif3c, Kif5b, Kit, Klc1, Klf4, Klhdc10, Klhdc4, Klhdc8a, Klhl18 (PMID 39298647)
- Klhl5, Klhl6, Klra2, Klrb1b, Kmt2a, Kmt5c, Kpna1, Kpna4, Kpna6, Kpnb1, Kras, Krt18, Krt8, Kti12, Kyat1, Kyat3, Lacc1, Lad1, Lamtor1, Larp1, Larp1b, Larp4, Las1l, Lasp1, Lat, Lat2, Slc7a8, Lck, Lcp1, Tox4, Lcp2, Ldha, Ldlr, Ldlrad3, Leng1, Leng8, Leo1, Leprotl1, Letm1, Lgals8, Lig3, Lig4, Lilrb4b, Limk1, Lims1, Lin37, Lins1, Lipa, Litaf, Llgl1, Lmna, Lmnb2, Lmo4, Lox, Loxl1, Loxl2, Lpar5, Lpcat1, Lpcat2, Lpl, Lpxn, Lratd2, Lrch1, Lrch4, Lrg1, Lrp10, Lrp5, Lrrc24, Lrrc3, Lrrc32, Lrrc58, Lrrc59, Lrrc8c, Lrrk1, Lrrk2, Lsg1, Lsm12, Lsm4, Lsp1, Ltb, Ltbp2, Ltbr, Ltf, LTO1, Ltv1, Luc7l, Ly6c2, Ly6i, Lyar, Lyl1, Lyrm2, Lyst, Lyve1, Lyz1, Lyz2, Lzts3, Mad2l2, Mafg, Maged1, Magi3, Magoh, Magt1, Mak16, Mal2, Mamdc2, Man1c1, Man2c1, Manbal, Manf, Map2k2, Map2k4, Map4, Map4k1, Map4k5, Map7d1, Mapk6, Mapk7, Mapk8ip3, Mapkapk2, Mapre1, Marchf1, Marcksl1, Marco, Mark3, Mars1, Mars2, Marveld2, Mas1, Masp1, Mast2, Mavs, Mbd1, Mbd3, Mblac2, Mcam, Mcemp1, Mcm2, Mcm3, Mcm4, Mcm7, Mcmbp, Mcrip1, Mctp2, Mdm2, Mdn1, Mdp1, Med14, Med15, Med16, Med19, Med21, Med24 (PMID 39298647)
- Med25, Med28, Med29, Med8, Mef2d, Mefv, Megf8, Meig1, Meis2, Memo1, Mesd, Metap1, Mettl1, Mettl22, Mettl6, Mff, Mfn2, Mfsd12, Mgat2, Mgst1, Mical2, Micos13, Miga2, Miip, Milr1, Mindy1, Mink1, Miox, Mis12, Mitf, Mkln1, Mkrn2os, Mlec, Mlf2, Mlh1, Mlkl, Mllt1, Mllt10, Mlst8, Mlx, Mmachc, Mmp14, Mmrn1, Mndal, Mob3a, Mocos, Mocs1, Mogs, Morf4l2, Morn1, Mpc1, Mpdz, Mphosph10, Mphosph6, Mpi, Mpig6b, Mpl, Mpo, Mpp1, Mpst, Mpv17l2, Mrap, Mri1, Mrm3, Mrpl10, Mrpl12, Mrpl16, Mrpl17, Mrpl18, Mrpl19, Mrpl20, Mrpl51, Mrpl53, Mrpl55, Mrps18a, Mrps18b, Mrps22, Mrps27, Mrps34, Mrps7, Mrs2, Mrtfa, Mrto4, Ms4a4a, Ms4a7, Msi2, Msn, Mta2, Mta3, Mtfr1l, Mtg1, Mthfd1l, Mthfd2, Mthfr, Mthfsd, Mtif2, Mtm1, Mtmr11, Mtmr12, Mtmr4, Mtnr1a, Mtrex, Mttp, Mturn, Mug1, Mup10, Mup6, Mustn1, Mvk, Mvp, Mxra8, Mybbp1a, Mycbp2, Mydgf, Myh2, Myh7b, Myl12a, Myl7, Mylip, Myo10, Myo19, Myo1c, Myo1f, Myo1g, Myo1h, Myo5a, Myo9a, Myo9b, Myof, Myorg, Myrf, N4bp1, Naa15, Naa25, Nab1, Nabp1, Nacc1, Nags, Nampt, Nap1l4, Napsa, Nars1, Nars2, Nat10, Nat8f2, Nav1, Nav2, Nbas, Nbeal2, Ncald (PMID 39298647)
- Ncapg, Ncaph2, Ncbp1, Ncdn, Ncf1, Ncf4, Nck1, Nckap1, Nucleolin, Ncln, Ncoa3, Ncoa7, Ncor2, Ndufa12, Ndufb1, Ndufs5, Ndufs7, Ndufv1, Neb, Necab1, Nedd9, Neil3, Nek2, Nek6, Nelfcd, Nelfe, Nemf, Nes, Neurl2, Neurl3, Nfe2, Nfe2l2, Nfic, Nfkb1, Nfkb2, Nfkbib, Nfkbie, Nfkbiz, Nfu1, Nfxl1, Nfya, Nfyb, Nfyc, Ngdn, Ngfr, Ngly1, Nhp2, Nif3l1, Nifk, Nin, Ninj1, Nipsnap2, Nkd1, Nkg7, Nkiras1, Nktr, Nlk, Nlrc4, Nlrc5, Nlrp3, Nme6, Nmt1, Noc2l, Nod1, Nod2, Nol10, Nol11, Nol6, Nol8, Nol9, Nolc1, Nomo1, Nop14, Nop2, Nop56, Nop58, Nop9, Nos2, Notch2, Npc1l1, Npdc1, Npepl1, Nphp3, Nploc4, Nprl3, Nqo1, Nr0b2, Nr2c2ap, Nr4a1, Nrdc, Nrp1, Nsf, Nsfl1c, Nsmce1, Nsmf, Nsun2, Nsun3, Nsun4, Nt5dc1, Ntm, Nuak2, Nubp1, Nubp2, Nudcd1, Nudcd2, Nudt16l1, Nudt19, Nudt22, Nudt7, Nudt8, Nup107, Nup160, Nup205, Nup210, Nup58, Nup62cl, Nup88, Nup93, Nus1, Nutf2, Nxn, Obp2a, Odad3, Odc1, Ogdh, Ogfod3, Ogfr, Ola1, Olfm4, Olfml1, Olfml2b, Onecut1, Onecut2, Or1e1, Or2ag19, Or2ag2b, Orai1, Orai2, Orai3, Osbp, Osgin1, Ostc, Otub1, Otud3, Otulinl, Oxnad1, P2rx7, P3h1, P4ha1, Pa2g4 (PMID 39298647)
- Pacsin2, Pafah1b3, Pag1, Paip2b, Palld, Palm, Pals2, Pan2, Papss1, Paqr3, Pard3b, Pard6b, Parg, Parl, Parp1, Parp10, Parp3, Parvb, Parvg, Patl1, Paxx, Pbdc1, Pbld2, Pbx4, Pcbp1, Pcca, Pcgf2, Pcmt1, Pcna, Pcyt2, Pdcd1, Pdcd6ip, Pde12, Pde4b, Pde7a, Pde8a, Pde9a, Pdgfa, Pdgfrb, Pdhx, Pdia4, Pdilt, Pdk3, Pdlim1, Pdss1, Pdxp, Pdzd11, Pecr, Pelo, Pelp1, Perm1, Pes1, Pex11g, Pex2, Pex39, Pex5, Pf4, Pfas, Pfdn5, Pfkfb3, Pfkfb4, Pfkp, Pfn1, Pfn2, Pgam2, Pgam5, Pgap1, Pgcka1, Pgls, Pglyrp2, Pgm3, Pgm5, Pgp, Pgrmc1, Pgs1, Phc2, Pheta2, Phf10, Phf14, Phf20l1, Phf6, Phkg2, Phykpl, Pi4k2a, Pi4kb, Picalm, Pick1, Piezo1, Piga, Pigb, Pigs, Pigt, Pigu, Pik3ap1, Pik3cg, Pik3r2, Pik3r5, Pik3r6, Pilra, Pin1, Pinx1, Pip4k2a, Pip4k2b, Pip5k1c, Pir, Pira1, Pisd, Pitpna, Pitpnb, Pitpnm1, Pja2, Pkdcc, Pkm, Pkn1, Pknox1, Pkp3, Pla2g2d, Pla2g4a, Pla2g4f, Plaa, Plaat3, Plagl2, Plaur, Plbd1, Plbd2, Plcb2, Plcb3, Plcg1, Plcg2, Pld3, Pld6, Plek, Plekha1, Plekha2, Plekha7, Plekhb2, Plekhj1, Plekhm2, Plekho1, Plekho2, Plet1, Pllp, Plod1, Plpp1, Plpp2, Plpp5, Plrg1, Pls3, Plxna1, Plxna2 (PMID 39298647)
- Pmm2, Pmpca, Pnkd, Pnkp, Pnldc1, Pnpla6, Pofut1, Poglut2, Pold2, Poldip2, Poldip3, Poln, Polr1b, Polr1e, Polr1has, Polr2d, Rbp4, Polr2e, Polr2i, Polr3d, Polr3e, Polr3h, Pom121, Pomk, Pomp, Pop4, Pot1b, Pou2f2, Pou3f1, Pou6f1, Ppa1, Ppbp, Ppcs, Ppfia1, Ppic, Ppid, Ppil1, Ppm1g, Ppm1h, Ppp1ca, Ppp1r13b, Ppp1r14b, Ppp1r15a, Ppp1r18, Ppp1r21, Ppp1r35, Ppp1r8, Ppp2ca, Ppp2cb, Ppp2r1a, Ppp3r1, Ppp4r1, Ppp4r3a, Ppp5c, Ppp6r1, Pprc1, Ppt2, Pradc1, Prcp, Prdm10, Prdx5, Preb, Prelid3b, Prex1, Prg2, Prkaca, Prkar1a, Prkar2a, Prkcd, Prkcq, Prkdc, Prkn, Prmt1, Prmt3, Prmt7, Procr, Prok1, Prorp, Prorsd1, Proz, Prpf19, Prpf3, Prpf31, Prpf40a, Prrc1, Prrc2a, Prss23, Prss34, Psap, Psat1, Psen2, Psma1, Psma2, Psma3, Psma4, Psma5, Psma6, Psma7, Psmb1, Psmb2, Psmb3, Psmb4, Psmb6, Psmb7, Psmc1, Psmc2, Psmc3, Psmc4, Psmc5, Psmc6, Psmd1, Psmd11, Psmd12, Psmd13, Psmd14, Psmd2, Psmd3, Psmd4, Psmd5, Psmd6, Psmd7, Psmd8, Psme1, Psme3, Psme4, Psmg2, Pstpip1, Ptafr, Ptbp1, Ptcd2, Ptger4, Ptges2, Ptges3, Ptgr3, Ptgs1, Ptgs2, Ptk2, Ptma, Ptp4a3, Ptpa, Ptpn11, Ptpn14, Ptpn18, Ptpn21, Ptpn22, Ptpn6, Ptpn7, Ptpn9, Ptpro, Ptprr, Ptprs (PMID 39298647)
- Ptprt, Puf60, Pum3, Pus7, Pvr, Pwp1, Pwp2, Pwwp2a, Pwwp2b, Pxdc1, Pycard, Pycr2, Pyurf, Qars1, Qrsl1, Qsox1, R3hdm4, Rab11fip4, Rab19, Rab1a, Rab1b, Rab27b, Rab32, Rab34, Rab3d, Rab3il1, Rab4a, Rab5c, Rab6a, Rab8a, Rab8b, Rabepk, Rabggta, Rabl6, Racgap1, Rack1, Rad23b, Rad51c, Rad9a, Raf1, Rai14, Ralb, Ralgds, Raly, Ramp1, Ran, Ranbp1, Ranbp2, Rangap1, Rap2a, Rap2b, Rapgef1, Rapgef3, Raph1, Rarb, Rars1, Rasa2, Rasa4, Rasgrp1, Rasgrp3, Rassf4, Raver1, Rbbp7, Rbbp8, Rbfox2, Rbm10, Rbm14, Rbm15b, Rbm19, Rbm25, Rbm27, Rbm28, Rbm3, Rbm3-ps, Rbm42, Rbm45, Rbm47, Rbm8a, Rbmx, Rbpj, Rcc1, Rcc1l, Rcc2, Rd3, Rdh13, Rec114, Reep6, Rel, Relb, Relch, Renbp, Rerg, Rex1bd, Rexo2, Rexo4, Rfng, Rftn1, Rgp1, Rgs1, Rgs10, Rhag, Rhbdd1, Rhbdl3, Rhd, Rhof, Ric8a, Rilpl2, Rinl, Rint1, Riok3, Riox2, Ripor1, Rita1, Rmdn2, Rmdn3, Rmi2, Rnase2a, Rnase6, Rnaseh2a, Rnf10, Rnf11, Rnf121, Rnf123, Rnf126, Rnf135, Rnf145, Rnf149, Rnf222, Rngtt, Rnpep, Rnpepl1, Rogdi, Rpap1, Rpf2, Rpl17, Rpl18a, Rpl36, Rpl36al, Rpl37, Rpl7l1, Rpl8, Rpp38, Rpp40, Rps13, Rps16, Rps19, Rps2, Rps26, Rps27, Rps28 (PMID 39298647)
- Rps3a1, Rps6ka1, Rps6kb2, Rps6kc1, Rps8, Rps9, Rptor, Rraga, Rrp1, Rrp12, Rrp15, Rrp1b, Rrp36, Rrp9, Rsl1d1, Rsph3a, Rsph3b, Rsrp1, Rtca, Rtcb, Rtn3, Rtn4rl1, Rtp3, Rusc1, Rusf1, Ruvbl1, Ruvbl2, Rwdd4a, Rxrg, Rxylt1, Rybp, S100a1, S100a10, S100a11, S100a13, S100a8, S100a9, S1pr1, Sacm1l, Sae1, Safb, Samd11, Samd14, Samd5, Samd8, Samm50, Samsn1, Sar1a, Saraf, Sars1, Sash3, Sat1, Saysd1, Scamp4, Scarf2, Scd2, Scfd1, Scfd2, Scly, Scube1, Scyl3, Sdad1, Sdhaf1, Sdhaf2, Sdhd, Sdr16c5, Sdr39u1, Sec11a, Sec13, Sec14l2, Sec16a, Sec16b, Sec22b, Sec23b, Sec24c, Sec24d, Sec31a, Sec61a1, Sec61g, Sec63, Secisbp2, Sectm1a, Sel1l, Selenbp2, Selenoi, Selenos, Selplg, Sem1, Sema4d, Sema5b, Senp1, Senp2, Sephs1, Septin11, Septin5, Septin7, Septin9, Serbp1, Sergef, Serhl, Serinc2, Serpina11, Serpina12, Serpina1d, Serpina3c, Serpina3k, Serpina3m, Serpina9, Serpinb6b, Serpinb9, Serpine1, Serpine2, Serping1, Sertad1, Sertad3, Set, Setd7, Sf3a1, Sf3a3, Sf3b3, Sf3b4, Sfpq, Sfswap, Sft2d3, Sgcb, Sgf29, Sgk2, Sgpl1, Sgpp1, Sgsh, Sgta, Sh2b1, Sh3bgrl2, Sh3bgrl3, Sh3bp1, Sh3bp2, Sh3kbp1, Sh3pxd2a, Sh3pxd2b, Shank2, Shc1, Shfl, Shh, Shroom3, Shtn1, Siah2, Sidt2, Sigmar1, Sin3b, Sirpa (PMID 39298647)
- Sirpb1c, Sirt1, Siva1, Six5, Skap2, Ski, Skic3, Skida1, Skil, Slamf1, Slamf6, Slamf7, Slamf9, Slc10a7, Slc11a2, Slc15a3, Slc15a5, Slc16a1, Slc16a12, Slc16a3, Slc16a6, Slc17a9, Slc19a1, Slc19a2, Slc1a4, Slc20a1, Slc22a23, Slc22a3, Slc25a12, Slc25a28, Slc25a35, Slc25a37, Slc25a38, Slc25a39, Slc26a10, Slc26a2, Slc26a8, Slc28a2, Slc29a3, Slc2a1, Slc2a3, Slc2a6, Slc30a10, Slc30a5, Slc30a7, Slc33a1, Slc34a2, Slc35a4, Slc35b1, Slc35b4, Slc35h1, Slc35d1, Slc35e1, Slc35f1, Slc35f6, Slc37a2, Slc38a5, Slc39a10, Slc39a3, Slc39a7, Slc45a4, Slc48a1, Slc4a1, Slc4a3, Slc51b, Slc52a2, Slc6a13, Slc6a21, Slc6a6, Slc6a8, Slc9a8, Slc9a9, Slco1c1, Slco2a1, Slco3a1, Slfn14, Sltm, Slx1b, Smad2, Smad3, Smad7, Smagp, Smarca4, Smarcb1, Smarcd1, Smco4, Smg5, Smim14, Smim30, Smlr1, Smo, Smpd3, Smu1, Smyd2, Smyd5, Snap47, Snapc5, Snca, Snd1, Snn, Snrnp35, Snrnp40, Snrnp70, Snrpa, Snrpd1, Snrpd3, Snrpf, Sntb1, Snu13, Snupn, Snx11, Snx19, Snx20, Snx24, Snx5, Snx7, Socs1, Son, Sorbs2, Sorl1, Sort1, Sowahb, Sox12, Sox6, Spag5, Spast, Spata6l, Spc24, Spcs2, Specc1l, Spg21, Spon1, Spout1, Sppl2a, Spr, Spryd4, Spryd7, Spsb1, Spsb3, Spta1, Sqstm1, Src, Srf, Srgn, Srm, Srp19, Srp68, Srp72, Srpra, Srprb (PMID 39298647)
- Srpx2, Srrt, Srsf1, Srsf2, Srsf3, Srxn1, Ssb, Ssbp1, Ssbp3, Ssr2, Ssrp1, Ssu72, St3gal1, St7l, St8sia4, St8sia6, Stimate, Stip1, Stk39, Stox1, Stra6l, Strbp, Strip1, Strn4, Sts, Stt3a, Stt3b, Stub1, Stx11, Stx18, Stx1b, Stx3, Stx5a, Stx7, Stxbp2, Sumf2, Sumo2, Sumo3, Supt5, Supt6, Surf4, Suv39h1, Svil, Swap70, Syk, Sympk, Syncrip, Syne1, Syne3, Synj1, Synpo, Sytl3, Sytl5, Syvn1, Taco1, Taf1, Taf12, Taf2, Taf6, Taf9, Tagap, Tank, Tapbpl, Tars1, Tatdn2, Tax1bp3, Tbc1d24, Tbc1d2b, Tbc1d8b, Tbc1d9, Tbcb, Tbccd1, Tbcd, Tbce, Tbcel, Tbk1, Tbl1x, Tbl2, Tbl3, Tbrg1, Tbrg4, Tbxas1, Tcerg1, Tcf12, Tcf21, Tcf25, Tcof1, Tcp1, Tcstv4, Tcta, Tdg, Tdo2, Tdp1, Telo2, Tent4a, Tes, Tex261, Tfcp2, Tfcp2l1, Tfdp1, Tfe3, Tfec, Tfg, Tfpi, Tfr2, Tfrc, Tgfb1, Tgfbi, Tgfbr1, Tgfbr2, Tgfbrap1, Tgm2, Tgtp1, Thada, Thbs1, Them6, Thoc3, Thoc5, Thop1, Thpo, Thra, Thtpa, Thyn1, Tia1, Ticrr, Tifab, Tigar, Tigit, Timeless, Timm10b, Timm13, Timm23, Timm29, Timm9, Timp1, Tjp2, Tjp3, Tlk2, Tln1, Tlnrd1, Tlr1, Tlr11, Tlr12, Tlr2, Tlr5, Tlr9, Tm4sf19, Tm9sf3, Tmbim1, Tmcc1 (PMID 39298647)
- Tmcc3, Tmed10, Tmed3, Tmed4, Tmed7, Tmed9, Tmem102, Slc38a12, Tmem120b, Tmem123, Tmem128, Tmem135, Tmem141, Tmem147, Tmem150b, Tmem154, Tmem165, Tmem167, Tmem168, Tmem205, Tmem214, Tmem219, Tmem221, Tmem229b, Tmem234, Tmem248, Tmem250, Tmem258, Tmem26, Tmem268, Tmem39a, Tmem43, Tmem50b, Tmem51, Tmem62, Tmem63b, Tmem64, Tmem70, Tmem97, Tmpo, Tmprss4, Tnc, Tnf, Tnfaip2, Tnfaip3, Tnfaip8l2, Tnfrsf12a, Tnfrsf14, Tnfrsf4, Tnfrsf9, Tnfsf15, Tnip3, Tnk2, Tnpo2, Tnpo3, Tns3, Tomm20, Tomm40, Tomm70a, Top1, Tor1a, Tor1b, Tor2a, Tor3a, Tpbgl, Tpcn1, Tpi1, Tpm1, Tpm3, Tpm4, Tra2b, Trabd, Traf1, Traf3, Traf3ip3, Traf5, Traf7, Trappc10, Trappc14, Trappc3, Trappc5, Trappc9, Treh, Trem1, Trem3, Treml1, Treml4, Trex1, Trim12a, Trim2, Trim3, Trim36, Trim5, Trim59, Trip6, Trmo, Trmt1, Trmt1l, Trmt2a, Trmt6, Trmt61a, Trmt9b, Trnau1ap, Trp53, Trpt1, Trpv2, Trub1, Trub2, Tsc22d3, Tsg101, Tsku, Tsnax, Tspan14, Tspan18, Tspan3, Tspan31, Tspan32, Tspan33, Tspo, Tspo2, Tspyl2, Tsr1, Tsr3, Tssc4, Ttc1, Ttc19, Ttc27, Ttc39a, Ttc6, Ttc9c, Ttll1, Ttll12, Ttpal, Ttyh2, Ttyh3, Tuba1a, Tuba1b, Tuba1c, Tuba4a, Tuba8, Tubb1, Tubb2a, Tubb2b, Tubb4b, Tubb5, Tubb6, Tubd1, Tubg1, Tubgcp2, Tuft1 (PMID 39298647)
- Tut7, Txlna, Txn2, Txndc11, Txndc15, Txndc5, Txnl1, Txnl4b, Txnrd1, U2af1, U2af2, Uap1, Uap1l1, Uba1, Uba2, Uba3, Uba5, Uba6, Ubash3b, Ubc, Ubd, Ube2d3, Ube2e1, Ube2f, Ube2g2, Ube2i, Ube2j1, Ube2k, Ube2l3, Ube2m, Ube2n, Ube2v2, Ube4a, Ubfd1, Ubqln1, Ubqln2, Ubqln4, Ubr3, Ubr5, Ubxn2a, Ubxn4, Ufd1, Ufl1, Ufm1, Ufsp2, Ugdh, Ugt1a7c, Ugt2b34, Ugt2b35, Unc119, Unc119b, Unc13b, Unc13d, Unc45a, Unc93a, Upf1, Uqcc5, Uqcr10, Uqcrc1, Urad, Uros, Use1, Uso1, Usp10, Usp12, Usp14, Usp20, Usp25, Usp39, Usp4, Usp46, Usp47, Usp48, Usp5, Usp6nl, Usp7, Usp9x, Uspl1, Utp11, Utp14b, Utp18, Utp20, Utp6, Uty, Uxs1, Vac14, Vamp8, Vars1, Vasn, Vasp, Vcl, Vcp, Vdac2, Vdac3, Vdr, Vim, Vmp1, Vnn3, Vps11, Vps25, Vps26b, Vps33a, Vps37b, Vps37c, Vps4a, Vps54, Vtcn1, Vwf, Wars1, Wasf2, Washc1, Washc4, Wdfy4, Wdhd1, Wdr1, Wdr12, Wdr41, Wdr43, Wdr70, Wdr74, Wdr77, Wdr83, Wfs1, Whamm, Whrn, Wipf1, Wnt2, Wnt5b, Wrap73, Wt1, Wwc1, Wwp2, Xbp1, Xcl1, Xkr4, Xkr9, Xlr3a, Xpnpep1, Xpo1, Xpo4, Xpo5, Xpo6, Xpo7, Xylt2, Yap1, Yars1, Ybx3, Yif1a, Yipf2, Yipf5, Yipf6 (PMID 39298647)
- Yju2, Ykt6, Yrdc, Ythdc2, Ywhag, Ywhah, Zbtb18, Zbtb40, Zbtb42, Zbtb45, Zbtb47, Zbtb7b, Zbtb7c, Zc2hc1a, Zc3h14, Zc3h15, Zc3h7a, Zc3h7b, Zcchc17, Zcchc9, Zdhhc18, Zeb2, Zfand2a, Zfand3, Zfc3h1, Zfhx3, Zfp106, Zfp207, Zfp219, Zfp236, Zfp324, Zfp36, Zfp385a, Zfp407, Zfp446, Zfp512b, Zfp568, Zfp592, Zfp598, Zfp652, Zfp710, Zfp738, Zfp750, Zfp790, Zfp809, Zfp810, Zfp9, Zfp932, Zfp982, Zfp984, Zfpm1, Zfyve19, Zfyve28, Zmat3, Zmym4, Zmynd11, Zmynd19, Znrd2, Znrf1, Zscan22, Zswim1, Zswim6, Zswim7, Zw10, Zyx (PMID 39298647)

The compound results in decreased expression of mRNA:
- A1bg, A1cf, A2m, Aadac, AAdacl4fm3, Aamdc, Aar2, Aatk, Abca1, Abca3, Abca6, Abca8a, Abca8b, Abcb11, Abcb1a, Abcb6, Abcc6, Abcd2, Abcd4, Abcg5, Abhd13, Abhd14b, Abhd15, Abhd17c, Abhd18, Abhd6, Abl2, Ablim1, Ablim2, Abtb1, Acaca, Acacb, Acadsb, Acap1, Acbd6, Accs, Ackr2, Acmsd, Aco1, Acot13, Acot2, Acot3, Acot4, Acot6, Acp1, Acp6, Acrbp, Acsf3, Acsl5, Acsm1, Acsm5, Acss3, Actr6, Acvr1c, Acvr2b, Acy1, Acy3, Acyp1, Adam23, Adamdec1, Adamts6, Adarb1, Adck2, Adcyap1r1, Add1, Adgre4, Adgrg2, Adgrl4, Adh6b, Adhfe1, Adi1, Adipor1, Adipor2, Adk, Adnp, Adprm, Adra1a, Adra1b, Adra2a, Adrb3, Adss1, Adtrp, Afap1l1, Afdn, Aff4, Afg1l, Afm, Afmid, Aga, Agmo, Ago4, Agt, Agxt, Agxt2, Ahcy, Ahcyl, Ahdc1, Ahi1, Ahrr, Ahsg, Aifm1, Aifm2, Aifm3, Ak3, Ak4, Ak6, Akap11, Akap7, Akip1, Akr1b1, Akr1b8, Akr1c12, Akr1c13, Akr1c14, Akr1c18, Akr1c19, Akt2, Alas2, Alb, Aldh1l1, Aldh2, Aldh3b3, Aldh6a1, Aldh8a1, Aldh9a1, Aldob, Alg11, Alg14, Alkbh5, Als2, Ambp, Ambra1, Amigo1, Amigo2, Ammecr1l, Amotl2, Amy1, Ang, Angel1, Angptl3, Angptl4, Ank, Ankfy1, Ankmy2, Ankra2, Ankrd12, Ankrd16, Ankrd17, Ankrd24, Ankrd33b (PMID 39298647)
- Ankrd46, Anks1, Ankzf1, Anp32a, Anpep, Anxa11, Aopep, Ap3b1, Ap3m1, Ap4b1, Ap4m1, Ap5m1, Ap5z1, Apba2, Apbb3, Apc, Apeh, Aplf, Apoc1, Apoc3, Apoh, Apom, Apool, Appl2, Aptx, Aqp11, Aqp8, Arap3, Arf5, Arfgef2, Arg1, Arhgap11a, Arhgap29, Arhgap31, Arhgap5, Arhgap6, Arhgef12, Arhgef15, Arhgef26, Arhgef3, Arhgef37, Arhgef9, Arid4b, Arid5b, Arih1, Arl3, Arl4a, Arl4c, Arl4d, Arl6, Arl5b, Arl6ip1, Arl8b, Armc10, Armc7, Armcx1, Armcx4, Arnt, Arpc1a, Arpin, Arrdc2, Arrdc4, Arsb, Arvcf, As3mt, Asah2, Asb7, Ascc1, Ash1l, Asic5, Asl, Asnsd1, Aspa, Aspdh, Asrgl1, Ass1, Asxl1, Atad1, Atat1, Tat, Atf7, Atg14, Atg2b, Atg4c, Atg9a, Atl2, Atm, Atmin, Atp11b, Atp1a1, Atp2c1, Atp5f1b, Atp5f1c, Atp5if1, Atp5mc2, Atp5me, Atp5mf, Atp5mj, Atp5mk, Atp5pb, Atp5pd, Atp5pf, Atp6v0a2, Atp6v0d2, Atp6v1d, Atp9b, Atraid, Atrnl1, Atxn7l3b, Aurkb, Avl9, Azi2, Azin1, Azin2, B3galnt1, B3galt1, B3galt4, B3gnt2, B4galnt1, B4gat1, Bach1, Bag5, Baiap2l1, Baz1b, Bbc3, Bbs2, Bbs4, Bcap31, Bcar3, Bcas3, Bche, Bcl2l1, Bcl2l11, Bcl2l13, Bcl2l15, Bcl6, Bcl7a, Bcl9l, Bclaf1, Bclaf3, Bco2, Bdh2, Bfar, Bgn, Bhlhe40, Bivm, Blnk, Bmf, Bmp2k, Bmpr2, Bmyc, Bnip2 (PMID 39298647)
- Bnip3l, Bnip3l-ps, Bola3, Bphl, Brca1, Brd3, Brdt, Bri3, Bri3bp, Brwd1, Bsdc1, Bsg, Bst2, Btbd1, Btbd2, Btbd6, Btg1, Btnl2, Btnl9, C1d, C1qtnf1, C1s1, C2cd2, C2cd3, C3, C8g, Cables1, Cacna1d, Cacng7, Cadm4, Cadps2, Cage1, Calcoco1, Calcrl, Camk1d, Camk2b, Camk2n1, Capn8, Caprin2, Capza1, Ca1, Ca14, Ca5a, Ca8, Ca9, Card10, Card6, Carhsp1, Casd1, Casp3, Casp6, Casp8, Casp9, Catspere1, Cblb, Cbr4, Cbx3, Cbx4, Cbx7, Ccdc138, Ccdc15, Ccdc157, Ccdc163, Ccdc171, Ccdc181, Ccdc191, Ccdc28a, Ccdc28b, Ccdc3, Ccdc38, Ccdc6, Ccl24, Ccl27a, Ccl6, Ccl9, Ccnb1, Ccnb2, Ccnc, Ccnd3, Ccndbp1, Ccng2, Ccnk, Ccnl1, Ccny, Ccr3, Cd207, Cd302, Cd320, Cd3e, Cd8b1, Cd99l2, Cdadc1, Cdc14b, Cdc20, Cdc37l1, Cdc40, Cdc42ep4, Cdc5l, Cdca7l, Cdca8, Cdh13, Cdk1, Cdk17, Cdk18, Cdk19, Cdk2, Cdk6, Cdkn1c, Cdkn2c, Cds2, Cdx4, Ceacam1, Cebpb, Cebpe, Cebpzos, Cecr2, Cela1, Celf1, Cenpe, Cenpf, Cenpl, Cenpv, Cenpx, Cep120, Cep15, Cep19, Cep250, Cep68, Cep95, Cerkl, Cers6, Ces1b, Ces1c, Ces1d, Ces1f, Ces2a, Ces2b, Ces2c, Cfap100, Cfap126, Cfap36, Cfap410, Cfap47, Cfap68, Cfhr1, Cfi, Cfl2, Cgnl1, Cgrrf1, Chac1 (PMID 39298647)
- Chaf1a, Chchd3, Chchd7, Chd2, Chd3, Chd4, Chd6, Chd9, Chic1, Chic2, Chid1, Chn2, Chpt1, Chrnb2, Chrne, Chst15, Chst7, Chsy3, Chtf18, Ciao1, Ciao3, Ciart, Cimip3, Cipc, Cirsr, Cisd1, Cisd2, Cited2, Ckap2l, Ckmt1, Clcc1, Clcn2, Cldn12, Clec10a, Clec2d, Clic6, Clip1, Clk1, Clmn, Cln5, Cln8, Clta, Clu, Clybl, Cmc1, Cmtm4, Cmtm8, Cnep1r1, Cnih4, Cnmd, Cnn3, Cnnm4, Cnot11, Cnot6l, Cnot7, Cnot8, Cnp, Cnppd1, Cnpy2, Cnst, Cntf, Cntrl, Coa4, Coa5, Coa6, Coasy, Cobll1, Col13a1, Col18a1, Col20a1, Col4a5, Colgalt2, Commd1, Cops2, Cops9, Coq10a, Coq10b, Coq3, Coq8a, Coq9, Corin, Coro2a, Cox11, Cox6c, Cox7a2, Cox7a2l, Cox7c, Cpap, Cpb2, Cpe, Cpeb2, Cpeb4, Cped1, Cplane1, Cpm, Cpn1, Cpn2, Cpne3, Cpne8, Cpq, Cpsf4l, Cradd, Crbn, Crcp, Creb3l3, Crebl2, Crebrf, Crhr2, Cript, Cry2, Crybb3, Crybg1, Crybg3, Crym, Cryzl2, Csnk1g3, Csnk2a2, Cspp1, Csprs, Csrnp1, Ctbs, Ctc1, Ctdsp2, Ctif, Ctnnd1, Ctns, Ctsb, Ctsl, Cul3, Cul4a, Cul4b, Cul7, Cuta, Cutal, Cutc, Cux2, Cwf19l1, Cxcr2, Cxcr6, Cxxc5, Cyb5d1, Cyb5r3, Cyld, Cyp17a1, Cyp1a2, Cyp21a1, Cyp2a12, Cyp2a22, Cyp2a4, Cyp2a5 (PMID 39298647)
- Cyp2b10, Cyp2b13, Cyp2b9, Cyp2c23, Cyp2c29, Cyp2c37, Cyp2c39, Cyp2c40, Cyp2c69, Cyp2d12, Cyp2d22, Cyp2d40, Cyp2g1, Cyp2j5, Cyp2j6, Cyp2u1, Cyp3a13, Cyp3a16, Cyp3a41a, Cyp3a41b, Cyp3a44, Cyp4a12b, Cyp4f13, Cyp4f14, Cyp4f15, Cyp4v3, Cys1, Cystm1, Cyth1, Dalrd3, Dap, Dap3, Dars2, Dazap1, Dbp, Dbr1, Dbt, Dcaf11, Dcaf12l1, Dcaf17, Dcaf4, Dchs1, Dck, Dclk1, Dclk3, Dcp2, Dct, Dctn3, Dctn5, Dctpp1, Ddah1, Ddhd2, Ddi2, Ddit4, Ddo, Ddrgk1, Ddt, Ddx20, Ddx24, Ddx28, Ddx47, Ddx5, Ddx52, Ddx59, Ddx6, Ddx60, Defb1, Dek, Dennd11, Dennd4a, Dennd5b, Depp1, Deptor, Dera, Desi2, Dgat2, Dgka, Dglucy, Dhdh, Dhfr, Dhrs11, Dhrs13, Dhrs3, Dhrs7, Dio1, Dipk1a, Dixdc1, Dkk4, Dlat, Dlg1, Dlg4, Dlgap1, Dlgap5, Dmac2, Dmbt1, Dmd, Dmgdh, Dnai1, Dnajb6, Dnajc1, Dnajc10, Dnajc18, Dnajc28, Dnase2b, Dnmbp, Dnmt3a, Dnph1, Dntt, Dpm1, Dpp4, Dpyd, Dpysl2, Dpysl3, Dqx1, Drc1, Dsc1, Dsc2, Dsg1c, Dsg2, Dst, Dtwd1, Dusp11, Dusp16, Dusp19, Dut, Dvl1, Dym, Dync2h1, Dync2i1, Dynlt3, Dyrk1a, Dyrk1b, Dyrk2, Dzank1, E2f8, Ebf1, Ebp, Ebpl, Ece1, Echdc1, Echdc3, Eci3, Ecm1, Ect2, Ednra, Eef1b2, Efcab14, Efna5, Egfl7, Ehbp1 (PMID 39298647)
- Ehd3, Eid1, Eif2ak1, Eif2ak4, Eif3h, Eif4ebp1, Elk1, Elk4, Ell, Ell2, Ell3, Elmod2, Elmod3, Elovl4, Elp4, Emc10, Emc9, Eml1, Eml2, Emp2, Emsy, Enc1, Eng, Enho, Eno1, Enpep, Enpp1, Entpd2, Entpd6, Entpd8, Eola1, Epas1, Hlf, Epc2, Epg5, Ephb6, Epop, Epor, Eps8, Erbb3, Erbin, Erf, Erg, Ergic3, Eri3, Ermp1, Esco2, Esr1, Esrrg, Etnk2, Exd2, Exoc3l, Exoc6b, Exosc5, Exosc8, Extl1, F11, F2, F3, F7, F9, Faah, Fabp5, Fadd, Fads1, Fads2, Fah, Faim, Fam107a, Fam114a2, Fam120b, Fam124a, Fam149b, Fam161a, Fam167a, Fam174b, Mims1, Fam222a, Fam227a, Fam234b, Fam53b, Fam76a, Sack1h, Fam8a1, Fam91a1, Fam98b, Fam98c, Farp2, Fars2, Fastkd1, Fat1, Fbf1, Fbh1, Fbxl20, Fbxl3, Fbxl4, Fbxo24, Fbxo3, Fbxo31, Fbxo32, Fbxo34, Fbxo44, Fbxo8, Fbxo9, Fbxw2, Fcamr, Fcho2, Fchsd2, Fcna, Fdx1, Fdxr, Fech, Fermt2, Fga, Fgb, Fgd5, Fgf1, Fgfrl1, Fgg, Fggy, Fh1, Fhad1, Fhip1a, Fhit, Filip1, Firrm, Fitm2, Fkbp15, Fkbp5, Flcn, Flg, Flg2, Flt4, Fmc1, Fmo1, Fmo2, Fmo4, Fmr1, Fmr1nb, Fn3k, Fndc4, Fnip1, Fnip2, Folr2, Foxk1, Foxm1, Foxo1, Foxo3, Foxp1, Foxp2, Foxq1 (PMID 39298647)

Compound: 4-hydroxyphenyl 4-isopropoxyphenylsulfone (MeSH C000613560)
